C1y-C5x:*-*:C1x+C1y+O2x-C1x+C1y+O5x; O2x-O1a:O2x-*:C1y-C1y; O2x-O5x:O2x-*:C1y-C5x
KEGG reaction class RC00672 (atom-type changes at the reaction centre, the different atoms and the matched atoms)

## Substrate-product pairs
  Prostaglandin H2 / Prostaglandin E2
  Prostaglandin H2 / Prostaglandin D2

## Reactions
  Prostaglandin H2 <=> Prostaglandin E2 (R02265)
  Prostaglandin H2 <=> Prostaglandin D2 (R02266)
